# LONRF2
Type: protein
Organism: Homo sapiens
Identifier: Q1L5Z9
Protein name: LON peptidase N-terminal domain and RING finger protein 2

Curated causal relations that act on it:
1. Ub:E2 (complex: E2 conjugating enzyme, Ubiquitin) up-regulates the activity of LONRF2 by ubiquitination.
  Evidence (PMID 34199813; Homo sapiens): The ubiquitination process is mediated sequentially by three classes of enzymes consisting of a Ub-activating enzyme E1, a Ub-conjugating enzyme E2, and a Ub ligase E3. Ub is first activated by E1 in an adenosine 5′-triphosphate (ATP)-dependent manner t